MTCO3P12 (Homo sapiens): relations recorded in Comparative Toxicogenomics Database

MTCO3P12 is affected by N-Nitrosopyrrolidine [PMID 32234424]; aflatoxin B1 [PMID 32234424]; aristolochic acid A [PMID 33212167]; benzo[a]pyrene [PMID 32234424]; methylparaben [PMID 31745603].